A drug

[Properties]
- Formula: C7H10N4O2S
- Exact mass: 214.0524
- Mol weight: 214.25

[Efficacy]
- Antibacterial, Folic acid biosynthesis inhibitor

[Targets]
- dihydropteroate synthase

[Pathways of the targets]
- Folate biosynthesis (ko00790)

[Class]
- Antibacterial
- DG01787  Sulfonamide antibacterial
- DG01784  Short-acting sulfonamide

This drug is Sulfaguanidine (INN).
KEGG drug D02437

[Classification]
- Anatomical Therapeutic Chemical (ATC) classification > A ALIMENTARY TRACT AND METABOLISM > A07 ANTIDIARRHEALS, INTESTINAL ANTIINFLAMMATORY/ANTIINFECTIVE AGENTS > A07A INTESTINAL ANTIINFECTIVES > A07AB Sulfonamides > A07AB03 Sulfaguanidine
- Drug groups > Antibacterial > DG01787  Sulfonamide antibacterial > DG01784  Short-acting sulfonamide
- Antimicrobials > Antibacterials > Folic acid biosynthesis inhibitor > Short-acting sulfonamide

[Comment]
- Sulfonamide
- ATC code: A07AB03

[Cross-references]
- CAS: 57-67-0
- PubChem: 7849495
- PDB-CCD: QA9[PDBj]
- LigandBox: D02437
- NIKKAJI: J2.328K
